# Tetraethylammonium
KEGG compound C07512

## Properties
Formula: C8H20N
Exact mass: 130.1596
Mol weight: 130.25

## Pathways
Bile secretion (map04976)

## Cross-references
CAS: 66-40-0
PubChem: 9715
ChEBI: 44296
PDB-CCD: NET[PDBj]
NIKKAJI: J91.253K
